Dctn4 (MGI:MGI:1914915)
Organism: Mus musculus
Type: Gene Ontology causal activity model

Other statements:
- Dctn4 (part of cytoplasmic dynein complex) [sequence orthology: GO_REF:0000008]